3-(2-(pyrrolidinyl)methoxy)pyridine
Mustela putorius furo, Comparative Toxicogenomics Database, MeSH C116733

Interactions in context:
- 3-(2-(pyrrolidinyl)methoxy)pyridine analog affects the activity of [CHRNA4 protein binds to CHRNB2 protein] (PMID 16569710)
- 3-(2-(pyrrolidinyl)methoxy)pyridine analog results in increased activity of [CHRNA4 protein alternative form binds to CHRNB2 protein alternative form] (PMID 16569710)
